A KEGG ortholog group

Functional classification:
  KEGG Orthology (KO) > Brite Hierarchies > Protein families: signaling and cellular processes > Lectins
  Enzymes > 3. Hydrolases > 3.1  Acting on ester bonds > 3.1.1  Carboxylic-ester hydrolases > 3.1.1.5  lysophospholipase
  Lectins > S-type lectins (Galectins)

The ortholog described above: eosinophil lysophospholipase (galectin-10)
KEGG ortholog K13334
Symbol: CLC, LGALS10
EC: 3.1.1.5

Genes in model organisms:
  Homo sapiens (human): CLC

Cross-references:
  GO: 0004622

References:
  Ackerman SJ et al. Molecular cloning and characterization of human eosinophil Charcot-Leyden crystal protein (lysophospholipase). Similarities to IgE binding proteins and the S-type  animal lectin superfamily. J Immunol 150:456-68 (1993) PMID:8419478
